EC 5.1.3.6, UDP-glucuronate 4-epimerase (SABIO-RK enzyme)
Other names: UDP-glucuronate 4-epimerase; uridine diphospho-D-galacturonic acid; UDP glucuronic epimerase; uridine diphosphoglucuronic epimerase; UDP-galacturonate 4-epimerase; uridine diphosphoglucuronate epimerase; UDP-D-galacturonic acid 4-epimerase
Class: Isomerases > Racemases and epimerases > Acting on carbohydrates and derivatives

Reactions measured:
- UDPglucuronate <-> UDP-D-galacturonate